# Maneb to electron transfer in Complex III
KEGG network element N01046, Homo sapiens
Type: Env factor

Definition:
Maneb -| CxIII -> CytC

Steps:
(1) Maneb inhibits CxIII (UQCRFS1+MT-CYB+CYC1+UQCRC1+UQCRC2+(UQCRHL, UQCRH)+UQCRB+UQCRQ+UQCR10+UQCR11).
(2) CxIII leads to CytC (Cytochrome c).

Perturbants:
- C15231 (Maneb)  Maneb

Metabolites:
- Cytochrome c (C00524)

Genes:
- UQCRFS1; ubiquinol-cytochrome c reductase, Rieske iron-sulfur polypeptide 1 (GeneID 7386)
- CYTB; cytochrome b (GeneID 4519)
- CYC1; cytochrome c1 (GeneID 1537)
- UQCRC1; ubiquinol-cytochrome c reductase core protein 1 (GeneID 7384)
- UQCRC2; ubiquinol-cytochrome c reductase core protein 2 (GeneID 7385)
- UQCRHL; ubiquinol-cytochrome c reductase hinge protein like (GeneID 440567)
- UQCRH; ubiquinol-cytochrome c reductase hinge protein (GeneID 7388)
- UQCRB; ubiquinol-cytochrome c reductase binding protein (GeneID 7381)
- UQCRQ; ubiquinol-cytochrome c reductase complex III subunit VII (GeneID 27089)
- UQCR10; ubiquinol-cytochrome c reductase, complex III subunit X (GeneID 29796)
- UQCR11; ubiquinol-cytochrome c reductase, complex III subunit XI (GeneID 10975)

Network maps:
- Parkinson disease (nt06463)
- Pathways of neurodegeneration (nt06466)

Pathways:
- Parkinson disease (hsa05012)

Diseases:
- Parkinson disease (H00057)

References:
- Mack JM et al. Melatoninergic System in Parkinson's Disease: From Neuroprotection to the Management of Motor and Nonmotor Symptoms. Oxid Med Cell Longev 2016:3472032 (2016) doi:10.1155/2016/3472032
- Zhang J et al. Manganese ethylene-bis-dithiocarbamate and selective dopaminergic neurodegeneration in rat: a link through mitochondrial dysfunction. J Neurochem 84:336-46 (2003) doi:10.1046/j.1471-4159.2003.01525.x
